Organism: Escherichia coli K-12 MG1655
EC: 3.2.1.31
Location: Cytoplasmic
General function: Involved in hydrolase activity, hydrolyzing O-glycosyl compounds
Specific function: A beta-D-glucuronoside + H(2)O = D-glucuronate + an alcohol

Reactions:
Water + beta-D-Glucuronoside <=> D-Glucuronic acid + Alcohol
Bilirubin diglucuronide + 2 Water + 3 Reduced acceptor <=> D-Urobilinogen + 2 D-Glucuronic acid + 3 Acceptor
G13040 + Water <=> G09660 + D-Glucuronic acid
Luteolin 7-O-[beta-D-glucuronosyl-(1->2)-beta-D-glucuronide]-4'-O-beta-D-glucuronide + Water <=> Luteolin 7-O-[beta-D-glucuronosyl-(1->2)-beta-D-glucuronide] + D-Glucuronic acid
SN38 glucuronide + Water <=> SN-38 + D-Glucuronic acid
Bilirubin diglucuronide + Water => Benzyl alcohol + D-glucuronate
Bilirubin diglucuronide + Water => D-Glucuronic acid + Ribitol
A beta-D-glucuronoside + Water => D-Glucuronic acid + an alcohol

Metabolites:
Benzyl alcohol; beta-D-Glucuronoside; Bilirubin diglucuronide; D-Glucuronic acid; D-Urobilinogen; Ribitol; Water

Gene Ontology:
Function: binding; catalytic activity; cation binding; hydrolase activity; hydrolase activity, acting on glycosyl bonds; hydrolase activity, hydrolyzing O-glycosyl compounds; ion binding
Process: carbohydrate metabolic process; metabolic process; primary metabolic process

References:
PMID 9097039, PMID 3105604, PMID 9278503, PMID 2103475, PMID 16738553, PMID 3534890, PMID 8125312

Protein: Beta-glucuronidase (uidA, b1617, UniProt P05804); also called GUS, Beta-D-glucuronoside glucuronosohydrolase